Organism: Sodalis glossinidius (strain morsitans)

Sub-pathway: S-adenosyl-L-methionine from L-methionine
Step 1 of 1: S-adenosylmethionine synthase, gene metK (SG2019), UniProt Q2NRD1, EC 2.5.1.6
  L-methionine + ATP + H2O = S-adenosyl-L-methionine + phosphate + diphosphate [RHEA:21080]
  Cofactors: Mg(2+), K(+)
  Location: Cytoplasm
  Function: Catalyzes the formation of S-adenosylmethionine (AdoMet) from methionine and ATP. The overall synthetic reaction is composed of two sequential steps, AdoMet formation and the subsequent tripolyphosphate hydrolysis which occurs prior to release of AdoMet from the enzyme.
  Evidence for the pathway: by sequence model

Pathway: S-adenosyl-L-methionine biosynthesis (amino-acid biosynthesis) in Sodalis glossinidius (strain morsitans).
